Causal activity model. Organism: Saccharomyces cerevisiae S288C.

1. dihydrofolate synthase activity, enabled by FOL3 [automatically integrated combinatorial: GO_REF:0000123]
   7,8-dihydropteroate + L-glutamate(1-) + ATP(4-) => hydron + hydrogenphosphate + ADP(3-) + dihydrofolate(2-) [GO_REF:0000123]
   occurs in: cytosol [GO_REF:0000123]
   part of: folic acid metabolic process [GO_REF:0000123]

2. tetrahydrofolylpolyglutamate synthase activity, enabled by MET7 [automatically integrated combinatorial: GO_REF:0000123]
   L-glutamate(1-) + ATP(4-) + dihydrofolate(2-) => hydrogenphosphate + ADP(3-) + dihydrofolate(2-) [GO_REF:0000123]
   occurs in: cytosol [GO_REF:0000123]
   part of: folic acid metabolic process [GO_REF:0000123]

3. dihydrofolate reductase activity, enabled by DFR1 [automatically integrated combinatorial: GO_REF:0000123]
   hydron + dihydrofolate(2-) + NADPH(4-) => NADP(3-) + dihydrofolate(2-) [GO_REF:0000123]
   occurs in: cytosol [GO_REF:0000123]
   part of: folic acid metabolic process [GO_REF:0000123]
   provides input for step 13 (MET7 tetrahydrofolylpolyglutamate synthase activity) [automatically integrated combinatorial: GO_REF:0000123]; step 11 (ADE3 formate-tetrahydrofolate ligase activity) [automatically integrated combinatorial: GO_REF:0000123]; step 6 (SHM1 glycine hydroxymethyltransferase activity) [automatically integrated combinatorial: GO_REF:0000123]; step 5 (MIS1 formate-tetrahydrofolate ligase activity) [automatically integrated combinatorial: GO_REF:0000123]; step 4 (SHM2 glycine hydroxymethyltransferase activity) [automatically integrated combinatorial: GO_REF:0000123]

4. glycine hydroxymethyltransferase activity, enabled by SHM2 [automatically integrated combinatorial: GO_REF:0000123]
   dihydrofolate(2-) + L-serine zwitterion => 5,10-methylenetetrahydrofolic acid + water + glycine zwitterion [GO_REF:0000123]
   occurs in: cytosol [GO_REF:0000123]
   part of: folic acid metabolic process [GO_REF:0000123]
   provides input for step 9 (MET12 methylenetetrahydrofolate reductase [NAD(P)H] activity) [automatically integrated combinatorial: GO_REF:0000123]; step 8 (MET7 tetrahydrofolylpolyglutamate synthase activity) [automatically integrated combinatorial: GO_REF:0000123]; step 7 (MET13 methylenetetrahydrofolate reductase [NAD(P)H] activity) [automatically integrated combinatorial: GO_REF:0000123]

5. formate-tetrahydrofolate ligase activity, enabled by MIS1 [automatically integrated combinatorial: GO_REF:0000123]
   dihydrofolate(2-) + ATP(4-) + formate => 10-formyltetrahydrofolyl-(Glu)n polyanion + hydrogenphosphate + ADP(3-) [GO_REF:0000123]
   occurs in: cytosol [GO_REF:0000123]
   part of: folic acid metabolic process [GO_REF:0000123]
   provides input for step 12 (MET7 tetrahydrofolylpolyglutamate synthase activity) [automatically integrated combinatorial: GO_REF:0000123]

6. glycine hydroxymethyltransferase activity, enabled by SHM1 [automatically integrated combinatorial: GO_REF:0000123]
   L-serine zwitterion + dihydrofolate(2-) => water + 5,10-methylenetetrahydrofolic acid + glycine zwitterion [GO_REF:0000123]
   occurs in: cytosol [GO_REF:0000123]
   part of: folic acid metabolic process [GO_REF:0000123]
   provides input for step 9 (MET12 methylenetetrahydrofolate reductase [NAD(P)H] activity) [automatically integrated combinatorial: GO_REF:0000123]; step 8 (MET7 tetrahydrofolylpolyglutamate synthase activity) [automatically integrated combinatorial: GO_REF:0000123]; step 7 (MET13 methylenetetrahydrofolate reductase [NAD(P)H] activity) [automatically integrated combinatorial: GO_REF:0000123]

7. methylenetetrahydrofolate reductase [NAD(P)H] activity, enabled by MET13 [automatically integrated combinatorial: GO_REF:0000123]
   5,10-methylenetetrahydrofolic acid + NADH(2-) + hydron => 5-methyltetrahydrofolate + NAD(1-) [GO_REF:0000123]
   occurs in: cytosol [GO_REF:0000123]
   part of: folic acid metabolic process [GO_REF:0000123]
   provides input for step 10 (MET7 tetrahydrofolylpolyglutamate synthase activity) [automatically integrated combinatorial: GO_REF:0000123]

8. tetrahydrofolylpolyglutamate synthase activity, enabled by MET7 [automatically integrated combinatorial: GO_REF:0000123]
   5,10-methylenetetrahydrofolic acid + L-glutamate(1-) + ATP(4-) => 5,10-methylenetetrahydrofolic acid + hydrogenphosphate + ADP(3-) [GO_REF:0000123]
   occurs in: cytosol [GO_REF:0000123]
   part of: folic acid metabolic process [GO_REF:0000123]

9. methylenetetrahydrofolate reductase [NAD(P)H] activity, enabled by MET12 [automatically integrated combinatorial: GO_REF:0000123]
   hydron + 5,10-methylenetetrahydrofolic acid + NADH(2-) => NAD(1-) + 5-methyltetrahydrofolate [GO_REF:0000123]
   occurs in: cytosol [GO_REF:0000123]
   part of: folic acid metabolic process [GO_REF:0000123]
   provides input for step 10 (MET7 tetrahydrofolylpolyglutamate synthase activity) [automatically integrated combinatorial: GO_REF:0000123]

10. tetrahydrofolylpolyglutamate synthase activity, enabled by MET7 [automatically integrated combinatorial: GO_REF:0000123]
   L-glutamate(1-) + ATP(4-) + 5-methyltetrahydrofolate => hydrogenphosphate + ADP(3-) + 5-methyltetrahydrofolate [GO_REF:0000123]
   occurs in: cytosol [GO_REF:0000123]
   part of: folic acid metabolic process [GO_REF:0000123]

11. formate-tetrahydrofolate ligase activity, enabled by ADE3 [automatically integrated combinatorial: GO_REF:0000123]
   formate + ATP(4-) + dihydrofolate(2-) => 10-formyltetrahydrofolyl-(Glu)n polyanion + hydrogenphosphate + ADP(3-) [GO_REF:0000123]
   occurs in: cytosol [GO_REF:0000123]
   part of: folic acid metabolic process [GO_REF:0000123]
   provides input for step 12 (MET7 tetrahydrofolylpolyglutamate synthase activity) [automatically integrated combinatorial: GO_REF:0000123]

12. tetrahydrofolylpolyglutamate synthase activity, enabled by MET7 [automatically integrated combinatorial: GO_REF:0000123]
   10-formyltetrahydrofolyl-(Glu)n polyanion + L-glutamate(1-) + ATP(4-) => 10-formyltetrahydrofolyl-(Glu)n polyanion + hydrogenphosphate + ADP(3-) [GO_REF:0000123]
   occurs in: cytosol [GO_REF:0000123]
   part of: folic acid metabolic process [GO_REF:0000123]

13. tetrahydrofolylpolyglutamate synthase activity, enabled by MET7 [automatically integrated combinatorial: GO_REF:0000123]
   L-glutamate(1-) + ATP(4-) + dihydrofolate(2-) => hydrogenphosphate + ADP(3-) + chemical entity [GO_REF:0000123]
   occurs in: cytosol [GO_REF:0000123]
   part of: folic acid metabolic process [GO_REF:0000123]

Gene products: ADE3, DFR1, FOL3, MET12, MET13, MET7, MIS1, SHM1, SHM2

Model: folate polyglutamylation